Organism: Bordetella parapertussis (strain 12822 / ATCC BAA-587 / NCTC 13253)

Member: 3-demethoxyubiquinol 3-hydroxylase, gene coq7 (BPP0789), UniProt Q7W1A7, EC 1.14.99.60
  a 5-methoxy-2-methyl-3-(all-trans-polyprenyl)benzene-1,4-diol + AH2 + O2 = a 3-demethylubiquinol + A + H2O [RHEA:50908]
  Cofactors: Fe cation
  Location: Cell membrane; Peripheral membrane protein
  Function: Catalyzes the hydroxylation of 2-nonaprenyl-3-methyl-6-methoxy-1,4-benzoquinol during ubiquinone biosynthesis.
  Evidence for the pathway: by sequence model
Member: Probable chorismate pyruvate-lyase, gene ubiC (BPP1450), UniProt Q7WAC9, EC 4.1.3.40
  chorismate = 4-hydroxybenzoate + pyruvate [RHEA:16505]
  Location: Cytoplasm
  Function: Removes the pyruvyl group from chorismate, with concomitant aromatization of the ring, to provide 4-hydroxybenzoate (4HB) for the ubiquinone pathway.
  Evidence for the pathway: by sequence model
Member: 3-octaprenyl-4-hydroxybenzoate carboxy-lyase, gene ubiD (BPP1156), UniProt Q7WB52, EC 4.1.1.98
  a 4-hydroxy-3-(all-trans-polyprenyl)benzoate + H(+) = a 2-(all-trans-polyprenyl)phenol + CO2 [RHEA:41680]
  Cofactors: prenylated FMN, Mn(2+)
  Location: Cell membrane; Peripheral membrane protein
  Function: Catalyzes the decarboxylation of 3-octaprenyl-4-hydroxy benzoate to 2-octaprenylphenol, an intermediate step in ubiquinone biosynthesis.
  Evidence for the pathway: by sequence model
Member: Ubiquinone/menaquinone biosynthesis C-methyltransferase UbiE, gene ubiE (BPP3995), UniProt Q7W3N6, EC 2.1.1.163, 2.1.1.201
  a 2-demethylmenaquinol + S-adenosyl-L-methionine = a menaquinol + S-adenosyl-L-homocysteine + H(+) [RHEA:42640]
  a 2-methoxy-6-(all-trans-polyprenyl)benzene-1,4-diol + S-adenosyl-L-methionine = a 5-methoxy-2-methyl-3-(all-trans-polyprenyl)benzene-1,4-diol + S-adenosyl-L-homocysteine + H(+) [RHEA:28286]
  Evidence for the pathway: by sequence model
Member: Ubiquinone biosynthesis O-methyltransferase, gene ubiG (BPP3136), UniProt Q7W5Z6, EC 2.1.1.222, 2.1.1.64
  a 3-demethylubiquinol + S-adenosyl-L-methionine = a ubiquinol + S-adenosyl-L-homocysteine + H(+) [RHEA:44380]
  a 3-(all-trans-polyprenyl)benzene-1,2-diol + S-adenosyl-L-methionine = a 2-methoxy-6-(all-trans-polyprenyl)phenol + S-adenosyl-L-homocysteine + H(+) [RHEA:31411]
  Function: O-methyltransferase that catalyzes the 2 O-methylation steps in the ubiquinone biosynthetic pathway.
  Evidence for the pathway: by sequence model

Pathway: ubiquinone biosynthesis (cofactor biosynthesis) in Bordetella parapertussis (strain 12822 / ATCC BAA-587 / NCTC 13253).
